Reaction: 19-hydroxy-8-O-methyltetrangulol = 8-O-methyltetrangulol
Not balanced or not checked.

The same reaction in each source database:
- KEGG: 8-O-Methyltetrangulol <=> 19-Hydroxy-8-O-methyltetrangulol
- ModelSEED: 8-O-Methyltetrangulol = 19-Hydroxy-8-O-methyltetrangulol

Names: R06652

Source identifiers: KEGG R06652, ModelSEED rxn04487
MetaNetX MNXR110422
